AMP biosynthesis via de novo pathway in Prochlorococcus marinus (strain MIT 9215)

Class: Purine metabolism

Sub-pathway: AMP from IMP
Step 1 of 2: Adenylosuccinate synthetase, gene purA (P9215_05881), UniProt A8G3M2, EC 6.3.4.4
  IMP + L-aspartate + GTP = N(6)-(1,2-dicarboxyethyl)-AMP + GDP + phosphate + 2 H(+) [RHEA:15753]
  Cofactors: Mg(2+)
  Location: Cytoplasm
  Function: Plays an important role in the de novo pathway of purine nucleotide biosynthesis. Catalyzes the first committed step in the biosynthesis of AMP from IMP.
  Evidence for the pathway: by sequence model
